The HIV Viral Protein R (Vpr) Family (TC 1.A.42)

Transporter Classification Database family. Class 1: Channels/Pores; subclass 1.A: α-Type Channels.

The mechanisms and functions of viral channel proteins have been reviewed by Fischer and Hsu (2011) and Fischer et al. (2012). HIV, a member of the lentivirus subfamily of retroviruses, encodes 3 genes (gag, pol and env) found in all retroviruses as well as six accessory genes, one of which is vpr. Vpr proteins from related viruses are about 90 - 120 aas in length (encoded by HIV1, HIV2 and simian immunodeficiency virus). They are produced late in the viral life cycle and packaged in the viral particle. They facilitate infection of macrophage and induces cell cycle arrest in G2. They localize to the nucleus, can induce apoptosis of infected cells and form ion channels in lipid bilayers. The 3-D structure of Vpr is known. The cationic C-terminal domain includes an amphipathic/hydrophobic helix (residues 55-83) which overlaps a leucine-rich region that contains a short leucine zipper-like motif. The C-terminal fragment (residues 52-96), but not the whole protein, can deliver DNA into several tissue culture lines. It complexes DNA, facilitates cell entry, allows escape from the endosome, and facilitates entry into the nucleus. The shortened active fragment adopts an α-helical conformation, condenses the DNA and is membranolytic, properties that are probably essential for DNA transfection. Vpr interacts with the mitochondrial ATP:ADP anitporter, Ant (Sabbah et al. 2006).

The transport reaction believed to be catalyzed by Vpr or a C-terminal peptide derived from Vpr is:

Condensed DNA (out) condensed DNA (in)